Beta-Arrestins in the Treatment of Heart Failure Related to Hypertension: A Comprehensive Review
Beta-Arrestins in the Treatment of Heart Failure Related to Hypertension: A Comprehensive Review. Ahmed Rakib, et al. Pharmaceutics. 2021 Jun;13(6):838. PMC8228839, F4

β-arrestin2 affects the production of NO. Along with GRK2, β-arrestin2 inhibits phosphorylation of the Akt/eNOS pathway, which decreases the amount of NO production. Furthermore, β-arrestin2 impedes NF-κB signaling by stabilizing IκBα, resulting in a decrease in NOS II expression and eventually decreasing the rate of NO production. Altogether, the result is increased blood pressure.
